10-nitro-oleic acid
Mus musculus, Comparative Toxicogenomics Database, MeSH C521487

10-nitro-oleic acid results in increased expression of mRNA:
- Gsta3, Gsta4, Hmox1, Hspb1, Ptgs2 (PMID 24140437)

10-nitro-oleic acid results in increased expression of protein:
- Cav1, Hmox1, Hspb1, Ptgs2 (PMID 24140437)

10-nitro-oleic acid results in decreased expression of protein:
- Mmp9 (PMID 21454668)

Interactions in context:
- methyl-beta-cyclodextrin inhibits the reaction [10-nitro-oleic acid results in increased expression of HMOX1 protein] (PMID 24140437)
- pyrazolanthrone inhibits the reaction [10-nitro-oleic acid results in increased expression of HMOX1 mRNA] (PMID 24140437)
- pyrazolanthrone inhibits the reaction [10-nitro-oleic acid results in increased expression of HMOX1 protein] (PMID 24140437)
- SB 203580 inhibits the reaction [10-nitro-oleic acid results in increased expression of HMOX1 mRNA] (PMID 24140437)
- SB 203580 inhibits the reaction [10-nitro-oleic acid results in increased expression of HMOX1 protein] (PMID 24140437)
- methyl-beta-cyclodextrin inhibits the reaction [10-nitro-oleic acid results in increased expression of HSPB1 protein] (PMID 24140437)
- pyrazolanthrone inhibits the reaction [10-nitro-oleic acid results in increased expression of HSPB1 mRNA] (PMID 24140437)
- pyrazolanthrone inhibits the reaction [10-nitro-oleic acid results in increased expression of HSPB1 protein] (PMID 24140437)
